Pathway figure: Transcriptome Analysis Reveals Key Gene Expression Changes in Blue Catfish Sperm in Response to Cryopreservation
Paper: Transcriptome Analysis Reveals Key Gene Expression Changes in Blue Catfish Sperm in Response to Cryopreservation. Haolong Wang, et al. Int J Mol Sci. 2022 Jul;23(14):7618. PMC9316979, F7
Candidate Homo sapiens genes, from OCR of the figure and alias matching: TNF, IFNR, DAXX, FADD, AIP, H2AX, IRF9, TLR3, BAD, BID, USP21, LUM, CYLD, CAPS, ZBP1, RIPK3, CASP3, CASP2, MLKL, OSM, CAD, NLRP3, LOX, IL18, ATM, INA, CS
Candidate Mus musculus genes, from OCR of the figure and alias matching: te, Tnf, Daxx, Fadd, Aip, H2ax, Irf9, Tlr3, Bad, Bid, Bel, Usp21, Lum, ap, Cyld, ba, Zbp1, Ripk3, tp, Casp3, Casp2, Mlkl, Osm, Cad, Nlrp3, Il31, Lox, Il18, Atm, Ina, pid, Ba1, pl, Cs

Caption: Effects of cryopreservation of sperm on the apoptosis and necrosis pathways in blue catfish, Ictalurus furcatus. (A) KEGG map of the apoptosis pathway (map04210). (B) KEGG map of necrosis (map04217). Upregulated genes, proteins, and enzymes were highlighted in green.
